Possible Homo sapiens genes, matched automatically to the figure's text: TIAM1, GSK3B, APC, CDC42

Caption: Figure 7. Model showing the involvement of Tiam1/Rac signaling in the outgrowth of astrocyte protrusions as well as the organization of the microtubule cytoskeleton. (A) Schematic representation of the effect of absence of Tiam1 expression on astrocyte protrusion outgrowth. Protrusional length is impaired and the integrity of the microtubule cytoskeleton is disturbed. Centrosome positioning is independent of Tiam1/Rac signaling. Arrow indicates the direction of protrusion formation. (B) Scratching monolayers of astrocytes induces activation of Cdc42, which in turn regulates a signaling pathway involving proteins such as GSK3β, APC and Dlg1, controling centrosome and Golgi reorientation.- In this study we have shown that protrusional outgrowth on the other hand is regulated by Tiam1-mediated Rac activation. In addition, we demonstrated that lack of Tiam1 impairs protrusional outgrowth and the adoption of asymmetrical cell shape. Furthermore, in a pathway parallel to the Par6/aPKCζ pathway, Tiam1 functions in the regulation of the microtubule organization, perhaps through effects on microtubule stabilization.
Paper: The Rac activator Tiam1 is required for polarized protrusional outgrowth of primary astrocytes by affecting the organization of the microtubule network. Saskia I. J. Ellenbroek, et al. Small GTPases. 2012 Jan 1;3(1):4-14. PMC3398916, F7
Pathway figure: The Rac activator Tiam1 is required for polarized protrusional outgrowth of primary astrocytes by affecting the organization of the microtubule network
